Data on one enzyme class from the literature (BRENDA) (part 12 of 15)
Reaction: protein glutamine + alkylamine = protein N5-alkylglutamine + NH3

Deweid, L.; Avrutina, O.; Kolmar, H. Microbial transglutaminase for biotechnological and biomedical engineering (2019), Biol. Chem., 400, 257-274 .
Organisms: Bacillus subtilis, Bacillus subtilis 168, Kutzneria albida, Kutzneria albida DSM 43870, Streptomyces mobaraensis
Natural substrates and products: protein glutamine + alkylamine -> protein N5-alkylglutamine + NH3 [Streptomyces mobaraensis, Kutzneria albida, Bacillus subtilis, Bacillus subtilis 168, Kutzneria albida DSM 43870]
Substrates and products: SM-TAP procession of the pro-form zymogen is not essential for activity as TAMEP-treated and fully processed enzyme and the zymogen exhibit similar catalytic activity [Streptomyces mobaraensis]
Metals and ions: Ca2+ (required) [Streptomyces mobaraensis, Kutzneria albida, Bacillus subtilis]
Function: mechanism of mTG-catalyzed isopeptide bond formation between protein-bound glutamine and lysine residues. Structure-function analysis, substrate specificity, overview [Streptomyces mobaraensis, Kutzneria albida, Bacillus subtilis]
Localisation: cytoplasm (immature pro-enzyme) [Streptomyces mobaraensis]; extracellular (the immature enzyme is secreted, and extracellulary, the zymogen is processed by an endogenous metalloprotease called TGase-activating protease (TAMEP) and a tripeptidyl aminopeptidase (SM-TAP)) [Streptomyces mobaraensis]
Post-translational modification: proteolytic modification (the immature enzyme is secreted, and extracellulary, the zymogen is processed by an endogenous metalloprotease called TGase-activating protease (TAMEP) and a tripeptidyl aminopeptidase (SM-TAP). SM-TAP procession is not essential for activity as TAMEP-treated and fully processed zymogen exhibits similar catalytic activity) [Streptomyces mobaraensis]
Variants: peptidyl-linker sequences used that facilitate modification by microbial transglutaminase, overview [Streptomyces mobaraensis]
Subunits: x * 28000 [Bacillus subtilis]; x * 26400 [Kutzneria albida]; monomer (1 * 37900, mature enzyme, 1 * 42500, enzyme pro-form) [Streptomyces mobaraensis]
pH optimum: 6-7 [Streptomyces mobaraensis]
Temperature optimum: 50 °C [Streptomyces mobaraensis]
pI: 8 [Streptomyces mobaraensis]
Crystal structure: crystal structure analysis, PDB ID 4P8I [Bacillus subtilis]; crystal structure analysis, PDB ID 5M6Q [Kutzneria albida]; crystal structure analysis, PDB IDs 3IU0 and 1IU4 [Streptomyces mobaraensis]
Application: biotechnology (the microbial transglutaminase is used for biotechnological and biomedical engineering, protein engineering by post-translational modification towards the generation of multifunctional conjugates. Biotechnological applications, detailed overview. Transglutaminase-mediated surface immobilization, a widely-used technique to increase stability of labile and cost-intensive enzymes and enable their reuse) [Streptomyces mobaraensis]; medicine (the microbial transglutaminase is used for biotechnological and biomedical engineering, protein engineering by post-translational modification towards the generation of multifunctional conjugates. Biotechnological applications, detailed overview. Construction of protein-polymer and of antibody-drug conjugations for pharmaceutical applications) [Streptomyces mobaraensis]

Takada, Y.; Watanabe, Y.; Okuya, K.; Tatsukawa, H.; Hashimoto, H.; Hitomi, K. Biochemical characterization of the medaka (Oryzias latipes) orthologue for mammalian tissue-type transglutaminase (TG2) (2017), Biosci. Biotechnol. Biochem., 81, 469-474 .
Organisms: Oryzias latipes
Function: evolution (transglutaminase is an enzyme family responsible for post-translational modification such as protein cross-linking and the attachment of primary amine and/or deamidation of glutamine-residue in proteins. The medaka orthologue of human tissue-type transglutaminase (OlTGT), identified in the established model fish, has similar functions compared to mammalian enzyme)
Source tissue: brain; eye; gas bladder; immunochemical analysis reveals that OlTGT is not expressed ubiquitously, unlike its mammalian orthologue, but in primarily limited tissues such as the eye, brain, spinal cord, and gas gland; spinal cord
Cloning: the recombinant enzyme protein is expressed in an active form in bacteria cultured at low temperature

Mu, D.; Lu, J.; Shu, C.; Li, H.; Li, X.; Cai, J.; Luo, S.; Yang, P.; Jiang, S.; Zheng, Z. Improvement of the activity and thermostability of microbial transglutaminase by multiple-site mutagenesis (2018), Biosci. Biotechnol. Biochem., 82, 106-109 .
Organisms: Streptomyces mobaraensis
Specific activity: 55.7 µmol/min/mg (purified recombinant enzyme penta-site mutant DM01, pH and temperature not specified in the publication)
Variants: mutiple-site mutagenesis of Streptomyces mobaraensis transglutaminase is performed in Escherichia coli. According to enzymatic assay and thermostability study, among three penta-site MTG mutants (DM01-03), DM01 exhibits the highest enzymatic activity of 55.7 U/mg and longest half-life at 50°C (418.2 min) and 60°C (24.8 min)
Thermal stability: 50 °C (purified recombinant enzyme penta-site mutant DM01, half-life is 418.2 min); 60 °C (purified recombinant enzyme penta-site mutant DM01, half-life is 24.8 min)
Cloning: recombinant expression of wild-type and mutant enzymes in Escherichia coli
Application: food industry (microbial transglutaminase (MTG) is an enzyme widely used in the food industry)

Tokai, S.; Uraji, M.; Hatanaka, T. Molecular insights into the mechanism of substrate recognition of Streptomyces transglutaminases (2020), Biosci. Biotechnol. Biochem., 84, 575-582 .
Organisms: Streptomyces cinnamoneus, Streptomyces cinnamoneus NBRC 13864, Streptomyces mobaraensis, Streptomyces mobaraensis NBRC 13819
Natural substrates and products: protein glutamine + alkylamine -> protein N5-alkylglutamine + NH3 [Streptomyces mobaraensis, Streptomyces cinnamoneus, Streptomyces cinnamoneus NBRC 13864, Streptomyces mobaraensis NBRC 13819]
Substrates and products: Cbz-Gln-Gly + D-lysine -> Cbz-N5-aminocaproyl-glutaminyl-Gly + NH3 [Streptomyces mobaraensis, Streptomyces cinnamoneus, Streptomyces cinnamoneus NBRC 13864, Streptomyces mobaraensis NBRC 13819]; Cbz-Gln-Gly + hydroxylamine -> Cbz-N5-hydroxyglutaminyl-Gly + NH3 [Streptomyces mobaraensis, Streptomyces cinnamoneus, Streptomyces cinnamoneus NBRC 13864, Streptomyces mobaraensis NBRC 13819]; Cbz-Gln-Gly + L-lysine -> Cbz-N5-aminocaproyl-glutaminyl-Gly + NH3 [Streptomyces mobaraensis, Streptomyces cinnamoneus, Streptomyces cinnamoneus NBRC 13864, Streptomyces mobaraensis NBRC 13819]; TGase activity on the productivity of crosslinking peptide with tryptic casein, substrate specificity of wild-type and mutant enzymes, overview [Streptomyces mobaraensis, Streptomyces cinnamoneus, Streptomyces cinnamoneus NBRC 13864, Streptomyces mobaraensis NBRC 13819]
KM: 2.9 mM for L-lysine (pH 8.0, 37°C, recombinant wild-type enzyme) [Streptomyces cinnamoneus]; 4.5 mM for L-lysine (pH 8.0, 37°C, recombinant chimeric mutant) [Streptomyces mobaraensis, Streptomyces cinnamoneus]; 6.4 mM for L-lysine (pH 8.0, 37°C, recombinant wild-type enzyme) [Streptomyces cinnamoneus]; 6.5 mM for L-lysine (pH 8.0, 37°C, recombinant wild-type enzyme) [Streptomyces mobaraensis]; 7.8 mM for hydroxylamine (pH 8.0, 37°C, recombinant wild-type enzyme) [Streptomyces mobaraensis]; 9.9 mM for L-lysine (pH 8.0, 37°C, recombinant chimeric mutant) [Streptomyces mobaraensis, Streptomyces cinnamoneus]; 15.8 mM for L-lysine (pH 8.0, 37°C, recombinant wild-type enzyme) [Streptomyces mobaraensis]; 19.6 mM for hydroxylamine (pH 8.0, 37°C, recombinant chimeric mutant) [Streptomyces mobaraensis, Streptomyces cinnamoneus]; 61.9 mM for hydroxylamine (pH 8.0, 37°C, recombinant wild-type enzyme) [Streptomyces cinnamoneus]
Function: comparison of the different TGases from Streptomyces mobaranensis and Streptomyces cinnamoneus, and of a chimeric mutant constructed from both, overview [Streptomyces mobaraensis, Streptomyces cinnamoneus]
Post-translational modification: proteolytic modification (Streptomyces TGase is secreted as a zymogen with an additional prosequence at the N-terminus, the cleavage of the prosequence activates the enzyme) [Streptomyces mobaraensis, Streptomyces cinnamoneus]
Variants: construction of a chimeric mutant constructed from the TGases of Streptomyces mobaranensis (SMTG) and Streptomyces cinnamoneus (SCTG), the mutant enzyme consists of the N-terminal half of SCTG and the C-terminal half of SMTG [Streptomyces mobaraensis, Streptomyces cinnamoneus]
pH optimum: 8 (wild-type enzyme) [Streptomyces cinnamoneus]; 9 (chimeric mutant enzyme) [Streptomyces cinnamoneus]; 9 (wild-type and chimeric mutant enzymes) [Streptomyces mobaraensis]
Temperature optimum: 40 °C (wild-type enzyme) [Streptomyces cinnamoneus]; 45.4 °C (chimeric mutant enzyme) [Streptomyces mobaraensis, Streptomyces cinnamoneus]; 50.9 °C (wild-type enzyme) [Streptomyces mobaraensis]
Thermal stability: 45.8 °C (Tm of the wild-type enzyme) [Streptomyces cinnamoneus]; 46 °C (Tm of the chimeric mutant enzyme) [Streptomyces mobaraensis, Streptomyces cinnamoneus]; 51.7 °C (Tm of the wild-type enzyme) [Streptomyces mobaraensis]
Cloning: DNA and amino acid sequence determination and analysis, recombinant expression of wild-type and chimeric mutant enzymes in Streptomyces lividans strain 1326, Streptomyces TGase is secreted as a zymogen with an additional prosequence at the N-terminus [Streptomyces cinnamoneus]; recombinant expression of wild-type and chimeric mutant enzymes in Streptomyces lividans strain 1326, Streptomyces TGase is secreted as a zymogen with an additional prosequence at the N-terminus [Streptomyces mobaraensis]
Purification: recombinant soluble enzyme from cell-free supernatant of Streptomyces lividans strain 1326 by ammonium sulfate fractionation, dialysis, and ultrafiltration [Streptomyces mobaraensis, Streptomyces cinnamoneus]

Liu, S.; Wang, M.; Du, G.; Chen, J. Improving the active expression of transglutaminase in Streptomyces lividans by promoter engineering and codon optimization (2016), BMC Biotechnol., 16, 75 .
Organisms: Streptomyces hygroscopicus, Streptomyces hygroscopicus WSH03-13
Natural substrates and products: protein glutamine + alkylamine -> protein N5-alkylglutamine + NH3 [Streptomyces hygroscopicus, Streptomyces hygroscopicus WSH03-13]
Substrates and products: transglutaminase (TGase) is an enzyme that exhibits several catalytic activities: the crosslinking of proteins by forming Nepsilon-(gamma-glutamyl) lysine bonds, the incorporation of polyamines into protein, and the deamidation of protein-bound glutamines [Streptomyces hygroscopicus, Streptomyces hygroscopicus WSH03-13]
Post-translational modification: proteolytic modification (transglutaminases (TGase) are synthesized as a zymogen (pro-TGase) in Streptomyces sp., the pro-peptide is essential for the correct folding of Streptomyces TGase, TGase is expressed in an inactive pro-TGase form, which is then converted to active TGase by activating proteases) [Streptomyces hygroscopicus]
Variants: deletion analysis of the TGase promoter, the pro-peptide is essential for the correct folding of Streptomyces TGase, TGase is usually expressed in an inactive pro-TGase form, which is then converted to active TGase by the addition of activating proteases in vitro [Streptomyces hygroscopicus]
Subunits: x * 38000, recombinant enzyme, SDS-PAGE [Streptomyces hygroscopicus]
Cloning: gene tg1, gene structure of tg1, the Streptomyces hygroscopicus TGase ORF is composed of a secretory signal peptide gene, a pro-peptide gene, and the mature TGase gene, the upstream and downstream sequences of the ORF contain a putative promoter and a putative terminator, respectively, recombinant enzyme expression from codon-optimized gene with engineered promoter in Streptomyces lividans strain TK24 yielding Streptomyces lividans TK24/pIJ86/tg1, the extracellular TGase is secreted. The complete promoter of TGase can be restricted to the sequence from -693 to -48 in tg1. Because the region from -198 to -148 negatively affects the expression, this region is deleted from the complete promoter (-693 to -48), which yields the TGase expression plasmid pTGO. Codon optimization of the TGase gene [Streptomyces hygroscopicus]
Application: food industry (the enzyme is important in the food industry) [Streptomyces hygroscopicus]

Javitt, G.; Ben-Barak-Zelas, Z.; Jerabek-Willemsen, M.; Fishman, A. Constitutive expression of active microbial transglutaminase in Escherichia coli and comparative characterization to a known variant (2017), BMC Biotechnol., 17, 23 .
Organisms: Streptomyces mobaraensis
Natural substrates and products: transglutaminase catalyzes the acyl transfer reaction between gamma-carboxyamide groups (acyl donor) and primary amines (acyl acceptor). In proteins, it is able to crosslink the gamma-carboxyamide of glutamine and the primary epsilon-amine in lysine; protein glutamine + alkylamine -> protein N5-alkylglutamine + NH3
Substrates and products: the enzymatic transamidation reaction between a gamma-glutamyl donor (Z-Gln-Gly) and hydroxylamine releasing ammonia is coupled to the glutamate dehydrogenase (GDH)-catalyzed reductive amination of 2-oxoglutarate. The activity of GDH is dependent on NADH as a cofactor, whose disappearance can be monitored at 340 nm. NADH concentration was calculated based on a calibration curve, which in turn is used to calculate activity of mTG; Z-Gln-Gly + hydroxylamine -> Z-N5-hydroxyglutaminyl-Gly + NH3
KM: Michaelis-Menten kinetics. The Km value is 3fold lower for the mutant S2P as compared to the wild-type. Conversely, the turnover number is higher for the wild-type enzyme, although the enzymatic efficiency is 2fold higher for the mutant; 4.2 mM for Z-Gln-Gly (recombinant mutant S2P, pH 7.2, 37°C); 11.6 mM for Z-Gln-Gly (recombinant wild-type enzyme, pH 7.2, 37°C)
kcat: 0.6 s-1 for Z-Gln-Gly (recombinant mutant S2P, pH 7.2, 37°C); 0.85 s-1 for Z-Gln-Gly (recombinant wild-type enzyme, pH 7.2, 37°C)
kcat/KM: 0.073 mM-1 s-1 for Z-Gln-Gly (recombinant wild-type enzyme, pH 7.2, 37°C); 0.143 mM-1 s-1 for Z-Gln-Gly (recombinant mutant S2P, pH 7.2, 37°C)
Function: physiological function (microbial transglutaminase (mTG) is a robust enzyme catalyzing the formation of an isopeptide bond between glutamine and lysine residues. Transglutaminase catalyzes the acyl transfer reaction between gamma-carboxyamide groups (acyl donor) and primary amines (acyl acceptor). In proteins, it is able to crosslink the gamma-carboxyamide of glutamine and the primary epsilon-amine in lysine)
Variants: the S2P variant is generated by random mutagenesis of the wild-type enzyme, and found to be more thermostable, able to withstand incubation at 60°C, and more active than the wild-type enzyme. The synthetic operon construct (based on GenBank ID KX775947) consists of two parts: first a gene encoding the pro-domain crucial for proper folding of the enzyme and second the gene encoding the mTG thermostable variant S2P, with a C-terminal His-tag. Each part is paired with a preceding PelB secretory sequence. The Km value is 3fold lower for the mutant S2P as compared to the wild-type. Conversely, the turnover number is higher for the wild-type enzyme, although the enzymatic efficiency is 2fold higher for the mutant. The mutant unfolds at a slightly higher temperature (56.3°C vs. 55.8°C) indicating improved thermostability although not statistically significant
pH optimum: 7.2 (assay at)
Temperature optimum: 37 °C (assay at)
Thermal stability: 45.5-56.3 °C (melting temperature of enzyme mutant S2P); 55.8 °C (melting temperature of wild-type enzyme)
Cloning: functional recombinant expression of wild-type and engineered enzyme in Escherichia coli strain BL21(DE3), improvement of cloning and constitutive expression of soluble active mTG, overview. Usage of constitutive vector pET9a and a synthetic construct encoding the C-terminally His-tagged mTG thermostable variant S2P. Further increase in expression levels may be possible by coexpressing periplasmic secretory proteins, since secretion into the periplasm is frequently the limiting factor for production
Purification: recombinant His-tagged wild-type and mutant enzymes from Escherichia coli strain BL21(DE3) by nickel affinity chromatography

Schulze-Krebs, A.; Canneva, F.; Schnepf, R.; Dobner, J.; Dieterich, W.; Von Hoersten, S. In situ enzymatic activity of transglutaminase isoforms on brain tissue sections of rodents A new approach to monitor differences in post-translational protein modifications during neurodegeneration (2016), Brain Res., 1631, 22-33 .
Organisms: Mus musculus, Mus musculus C57BL/6J, Rattus norvegicus, Rattus norvegicus Sprague-Dawley
Natural substrates and products: protein glutamine + alkylamine -> protein N5-alkylglutamine + NH3 [Mus musculus, Rattus norvegicus, Rattus norvegicus Sprague-Dawley, Mus musculus C57BL/6J]
Substrates and products: biotinyl-Aca-DDWDAMDEQIWF + alkylamine -> ? (a TG6 isozyme specific biotinylated peptide substrate) [Mus musculus, Rattus norvegicus, Rattus norvegicus Sprague-Dawley, Mus musculus C57BL/6J]; biotinyl-HQSYVDPWMLDH + alkylamine -> ? (a TG2 isozyme specific biotinylated peptide substrate) [Mus musculus, Mus musculus C57BL/6J]; evaluation of cross-reactivity of biotinylated peptides with recombinant isozymes TG2 and TG6. TG2 reactivity is significantly specific (i.e. higher than the cross-reactivity towards TG6-specific peptide) at either the lower and higher enzymatic concentrations used. Usage of a colorimetric assay for theTG-dependent epsilon-(gamma-glutamyl)lysine cross-linking reaction [Mus musculus, Mus musculus C57BL/6J]; evaluation of cross-reactivity of biotinylated peptides with recombinant isozymes TG2 and TG6. TG6 reactivity is barely detectable at the lower concentration, and only appears to be measurable and specific at the higher dose. In both cases, reactivity measured against the other peptide is not significantly different than background signal measured in control wells. The used peptides are highly reactive and selective for their corresponding isoform. Usage of a colorimetric assay for the TG-dependent epsilon-(gamma-glutamyl)lysine cross-linking reaction [Mus musculus, Mus musculus C57BL/6J]; evaluation of cross-reactivity of biotinylated peptides. TG-isoform-specific enzyme activity on rat brain tissue, overview. Usage of a colorimetric assay for the TG-dependent epsilon-(gamma-glutamyl)lysine cross-linking reaction [Rattus norvegicus, Rattus norvegicus Sprague-Dawley]
Metals and ions: Ca2+ (required) [Mus musculus, Rattus norvegicus]
Function: physiological function (mammalian transglutaminases (TGs) catalyze irreversible posttranslational modifications of proteins, the most prominent of which is the calcium-dependent formation of covalent acyl transfers between the gamma-carboxamide group of glutamine and the epsilon-amino-group of lysine (GGEL-linkage)) [Mus musculus, Rattus norvegicus]
Localisation: cytoplasm [Mus musculus, Rattus norvegicus]
Source tissue: brain (in situ and in vitro enzymatic activity of transglutaminase isoforms on brain tissue sections and brain extract, monitoring of differences in post-translational protein modifications during neurodegeneration, overview. In situ activity of isoform TG6 varies between BACHD mice in comparison to their wild-type controls. TG6 protein expression is prominent in the brains of mice) [Mus musculus]; brain (in situ and in vitro enzymatic activity of transglutaminase isoforms on brain tissue sections and brain extract, monitoring of differences in post-translational protein modifications during neurodegeneration, overview. TG6 shows only a faint vascular signal as compared to a prominent cellular staining in rat tissue) [Rattus norvegicus]; cerebellum [Mus musculus, Rattus norvegicus]; cerebral cortex [Mus musculus, Rattus norvegicus]; TG6 expression seems to localize to neurons but not to astrocytes or microglia [Rattus norvegicus]; TG6 expression seems to localize to neurons but not to astrocytes or microglia. TG6 shows only a faint vascular signal as compared to a prominent cellular staining in mouse tissue [Mus musculus]; neuron [Mus musculus, Rattus norvegicus]
pH optimum: 8.5 (assay at) [Mus musculus, Rattus norvegicus]
Temperature optimum: 37 °C (assay at) [Mus musculus, Rattus norvegicus]

Wodtke, R.; Schramm, G.; Pietzsch, J.; Pietsch, M.; Loeser, R. Synthesis and kinetic characterisation of water-soluble fluorogenic acyl donors for transglutaminase 2 (2016), ChemBioChem, 17, 1263-1281 .
Organisms: Cavia porcellus
Natural substrates and products: protein glutamine + alkylamine -> protein N5-alkylglutamine + NH3
Substrates and products: synthesis and kinetic characterisation of water-soluble fluorogenic acyl donors for transglutaminase 2, overview. Development of a fluorimetric TGase 2 activity assay with release of 7-hydroxycoumarin (HC) by TGase 2-catalysed hydrolysis or aminolysis of Z-Phe-gamma-Abu-HC resulting in a measureable increase in fluorescence. No activity with Z-Phe-gamma-Abu-7-amido-4-methylcoumarin and Z-Glu(AMC)-Gly-OH. Because the assay of TGase 2 requires the presence of an antioxidant to prevent oxidation of the active-site cysteine residue, both DTT and tris(2-carboxyethyl)phosphine (TCEP) are employed for investigations into the spontaneous reactivity of the compounds at a concentration of 0.5 mM. C-terminal extension with glycine results in kobs values that are increased by a factor of approximately four; peptide glutamine + aminoacetonitrile -> ?; peptide glutamine + N-(biotinyl)cadaverine -> ?; Z-Glu(HC)-Gly-OH + alkylamine -> ?; Z-Glu(HC)-Gly-OH + H2O -> ?; Z-Glu(HMC)-Gly-OH + alkylamine -> ? (best substrate); Z-Glu(HMC)-Gly-OH + H2O -> ? (best substrate); Z-Glu(HMC)-OH + alkylamine -> ?; Z-Glu(HMC)-OH + H2O -> ?; Z-Phe-gamma-Abu-7-hydroxy-4-methylcoumarin + alkylamine -> Z-Phe-gamma-amino-N-alkylbutanamide + 7-hydroxy-4-methylcoumarin; Z-Phe-gamma-Abu-7-hydroxy-4-methylcoumarin + H2O -> Z-Phe-gamma-Abu-OH + 7-hydroxy-4-methylcoumarin; Z-Phe-gamma-Abu-7-hydroxycoumarin + alkylamine -> Z-Phe-gamma-amino-N-alkylbutanamide + 7-hydroxycoumarin; Z-Phe-gamma-Abu-7-hydroxycoumarin + H2O -> Z-Phe-gamma-Abu-OH + 7-hydroxycoumarin; Z-Phe-Glu(HC)-Gly-OH + alkylamine -> ?; Z-Phe-Glu(HC)-Gly-OH + H2O -> ?; Z-Phe-Glu(HMC)-Gly-OH + alkylamine -> ?; Z-Phe-Glu(HMC)-Gly-OH + H2O -> ?; Z-Phe-Glu(HMC)-OH + alkylamine -> ?; Z-Phe-Glu(HMC)-OH + H2O -> ?
Inhibitors (-): iodoacetamide (irreversible inhibition); N-[(5S)-6-[4-(6-methylpyridin-2-yl)piperazin-1-yl]-6-oxo-5-(2-phenylacetamido)hexyl]prop-2-enamide (an selective Nepsilon-acryloyllysine derivative, irreversible inhibition)
Ki: inhibition kinetics, irreversible enzyme inactivation usually results in steady-state rates that are equal to zero independent of inhibitor concentration; 0.00573 mM for N-[(5S)-6-[4-(6-methylpyridin-2-yl)piperazin-1-yl]-6-oxo-5-(2-phenylacetamido)hexyl]prop-2-enamide (pH 6.5, 30°C, with/versus substrate Z-Glu(HMC)-Gly-OH)
KM: Michaelis-Menten kinetics, kinetic analysis of TGase 2-catalysed conversions of the glutamate-derived acyl donors, detailed overview; 0.00114 mM for Z-Phe-gamma-Abu-7-hydroxy-4-methylcoumarin (pH 8.0, 30°C); 0.00147 mM for Z-Phe-gamma-Abu-7-hydroxycoumarin (pH 8.0, 30°C); 0.00253 mM for Z-Glu(HC)-Gly-OH (pH 8.0, 30°C); 0.0066 mM for Z-Glu(HMC)-Gly-OH (pH 8.0, 30°C)
kcat: 0.3 s-1 for Z-Phe-gamma-Abu-7-hydroxycoumarin (pH 8.0, 30°C); 0.32 s-1 for Z-Glu(HMC)-Gly-OH (pH 8.0, 30°C); 0.33 s-1 for Z-Glu(HC)-Gly-OH (pH 8.0, 30°C); 0.52 s-1 for Z-Phe-gamma-Abu-7-hydroxy-4-methylcoumarin (pH 8.0, 30°C)
kcat/KM: 48.5 mM-1 s-1 for Z-Glu(HMC)-Gly-OH (pH 8.0, 30°C); 130.4 mM-1 s-1 for Z-Glu(HC)-Gly-OH (pH 8.0, 30°C); 204.1 mM-1 s-1 for Z-Phe-gamma-Abu-7-hydroxycoumarin (pH 8.0, 30°C); 456.1 mM-1 s-1 for Z-Phe-gamma-Abu-7-hydroxy-4-methylcoumarin (pH 8.0, 30°C)
Source tissue: liver
pH optimum: 6.5 (inhibition assay at); 8 (activity assay at)
Temperature optimum: 30 °C (assay at)

Pina Dore, M.; Pes, G.M.; Errigo, A.; Manca, A.; Realdi, G. Tissue transglutaminase activity in human gastric mucosa according to Helicobacter pylori infection (2018), Exp. Biol. Med. (Maywood), 243, 1161-1164 .
Organisms: Homo sapiens
Natural substrates and products: protein glutamine + alkylamine -> protein N5-alkylglutamine + NH3
Substrates and products: dimethyl casein glutamine + putrescine -> ?
Metals and ions: Ca2+ (the enzyme is calcium-dependent)
Activators (+): in normal conditions, t-TG in the cytosol and extracellular matrix is predominantly in a closed conformation, maintained by guanine nucleotide and/or integrin bindings. Physical or chemical injury opens the conformation and activates the enzyme
Function: physiological function (tissue transglutaminase (t-TG) is a multifunctional protein involved in the healing of gastric erosions and ulcers in animal models. Determination of increased gastric t-TG activity in patients with dyspepsia according to Helicobacter pylori infection and cytotoxin-associated gene A (cagA) and vacuolating cytotoxin (vacA) subtype status. t-TG activity is significantly greater in gastritis associated with Helicobacter pylori infection, suggesting that this enzyme is induced by inflammation and may have an important role in the natural history of human gastritis. Tissue-TG is expressed at sites of inflammation, and can act as a modulator of inflammation, exerting both pro- and anti-inflammatory effects. The enzyme covalently cross-links a variety of proteins in the extracellular matrix, increasing fibrosis in order to favor wound healing by increasing resistance to chemical, enzymatic, and physical disruption)
Expression: up-regulated (antral t-TG activity is significantly increased in Helicobacter pylori positive patients compared to Helicobacter pylori negative patients. The activity of t-TG is higher in patients harboring cagA positive strains vs. cagA negative strains)
Localisation: cytosol; extracellular (extracellular matrix)
Source tissue: gastric mucosa (patients with Helicobacter pylori negative gastritis have higher t-TG activity than patients with healthy, unifected gastric mucosa); stomach

Lorand, L.; Iismaa, S.E. Transglutaminase diseases from biochemistry to the bedside (2019), FASEB J., 33, 3-12 .
Organisms: Homo sapiens, Mus musculus
Natural substrates and products: protein glutamine + alkylamine -> protein N5-alkylglutamine + NH3 [Homo sapiens, Mus musculus]
Substrates and products: protein 4.2 has ATPase activity. Noncatalytic structural role of protein 4.2 [Homo sapiens]
Inhibitors (-): cystamine [Homo sapiens, Mus musculus]; Monodansylcadaverine [Homo sapiens, Mus musculus]; poor inhibition by ZED1227, an irreversible peptidomimetic TG2-selective inhibitor; poor inhibition by ZED1227, an irreversible peptidomimetic TG2-selective inhibitor; poor inhibition by ZED1227, an irreversible peptidomimetic TG2-selective inhibitor [Homo sapiens]; ZED1227 (an irreversible peptidomimetic TG2-selective inhibitor) [Homo sapiens]
Function: malfunction (double-TG1/TG2 knockout mice show epidermal features similar to TG1 knockout mice. Double-FXIII-A/TG2 knockout mice exhibit only a transient delay in bone mineral density and growth relative to wild-type mice) [Mus musculus]; malfunction (effective inhibition of renal interstitial fibrosis by TG inhibitors but only partial reduction of fibrosis in TG2 knockout mice) [Mus musculus]; malfunction (loss of TG1 and TG5 cross linking leads to defects in epidermal cornification in lamellar ichthyosis and acral peeling skin syndrome, respectively. Homozygous missense mutations in the gene encoding TG5 are found to correlate with acral peeling skin syndrome, which is characterized by continual shedding of the outer epidermis of the dorsa of the hands and feet from birth and throughout life) [Homo sapiens]; malfunction (loss of TG1 and TG5 cross linking leads to defects in epidermal cornification in lamellar ichthyosis and acral peeling skin syndrome, respectively. Lamellar ichthyosis is apparent at birth, with newborns encased in a shiny, waxy layer of skin (collodion babies) that sheds to reveal scaling and shedding of the outer epidermis and a severely compromised skin barrier. It is an autosomal-recessive disease, with mutations in the gene encoding TG1 accounting for about 90% of cases. Lamellar ichthyosis is an orphan disease. TG1 and TG2 are the most abundantly expressed TGs in normal kidney, and renal disease progression correlates with increases in activity of intracellular TG1 in renal tubular epithelium and of TG2 in the extracellular matrix) [Homo sapiens]; malfunction (loss of TG3 crosslinking in hair-cuticle formation leads to uncombable hair syndrome. A homozygous nonsense mutation of TG3 correlates with uncombable hair syndrome and the absence of TG3-mediated crosslinks between trichohyalin and keratin intermediate filaments) [Homo sapiens]; malfunction (loss of TG6 crosslinking leads to spinocerebellar ataxia-35) [Homo sapiens]; malfunction (loss of the structural erythrocyte membrane protein, protein 4.2, leads to hereditary spherocytosis type 5 associated with abnormally shaped, osmotically fragile erythrocytes) [Homo sapiens]; malfunction (TG1 and TG2 are the most abundantly expressed TGs in normal kidney, and renal disease progression correlates with increases in activity of intracellular TG1 in renal tubular epithelium and of TG2 in the extracellular matrix. Yet no diseases have been correlated with TG2 deficiency. TG2 deletion does not improve motor, cognitive, molecular, histologic, or lifespan phenotypes and is thus not an important factor in Huntington's disease pathology) [Homo sapiens]; malfunction (TG1 knockout mice show defective epidermal maturation late in embryonic development, resulting in a drastic increase in skin permeability, but unlike human patients, TG1 knockout mice die from dehydration within a few hours of birth. Double-TG1/TG2 knockout mice show epidermal features similar to TG1 knockout mice) [Mus musculus]; metabolism (in general, TG-catalyzed crosslinking is the primary mechanism by which TGs promote disease progression) [Homo sapiens]; physiological function (essential role for membrane-bound TG1 in cornified envelope assembly) [Mus musculus]; physiological function (in humans, 9 members of the transglutaminase (TG) family have been identified, of which eight (factor XIII (FXIII) A and TG1-TG7) catalyze posttranslational protein-modifying reactions, and one (protein 4.2) does not. The TG enzymatic activities considered for human disease include deamidation of glutamine (Gln) residues, amine incorporation into Gln residues, and protein crosslinking. Essential role for membrane-bound TG1 in cornified envelope assembly. TG1 may contribute to intracellular crosslinking processes. Intracellular TG1 activity is unlikely to contribute extracellularly to extracellular matrix crosslinking) [Homo sapiens]; physiological function (in humans, 9 members of the transglutaminase (TG) family have been identified, of which eight (factor XIII (FXIII) A and TG1-TG7) catalyze posttranslational protein-modifying reactions, and one (protein 4.2) does not. The TG enzymatic activities considered for human disease include deamidation of glutamine (Gln) residues, amine incorporation into Gln residues, and protein crosslinking. TG3 is an autoantigen, causing autoantibody production, in dermatitis herpetiformis) [Homo sapiens]
Function: physiological function (in humans, 9 members of the transglutaminase (TG) family have been identified, of which eight (factor XIII (FXIII) A and TG1-TG7) catalyze posttranslational protein-modifying reactions, and one (protein 4.2) does not. The TG enzymatic activities considered for human disease include deamidation of glutamine (Gln) residues, amine incorporation into Gln residues, and protein crosslinking. TG4 is an autoantigen, causing autoantibody production, in autoimmume polyglandular syndrome type 1. Role of TG4 in cancer) [Homo sapiens]; physiological function (in humans, 9 members of the transglutaminase (TG) family have been identified, of which eight (factor XIII (FXIII) A and TG1-TG7) catalyze posttranslational protein-modifying reactions, and one (protein 4.2) does not. The TG enzymatic activities considered for human disease include deamidation of glutamine (Gln) residues, amine incorporation into Gln residues, and protein crosslinking. TG5 is not an autoantigen and does not cause autoantibody production. Role for the cytoplasmic TG5 in epidermal cornification) [Homo sapiens]; physiological function (in humans, 9 members of the transglutaminase (TG) family have been identified, of which eight (factor XIII (FXIII) A and TG1-TG7) catalyze posttranslational protein-modifying reactions, and one (protein 4.2) does not. The TG enzymatic activities considered for human disease include deamidation of glutamine (Gln) residues, amine incorporation into Gln residues, and protein crosslinking. TG6 is an autoantigen, causing autoantibody production, in gluten axonal neuropathy and gluten ataxia) [Homo sapiens]; physiological function (in humans, 9 members of the transglutaminase (TG) family have been identified, of which eight (factor XIII (FXIII) A and TG1-TG7) catalyze posttranslational protein-modifying reactions, and one (protein 4.2) does not. The TG enzymatic activities considered for human disease include deamidation of glutamine (Gln) residues, amine incorporation into Gln residues, and protein crosslinking. TG7 is not an autoantigen and does not cause autoantibody production) [Homo sapiens]; physiological function (in humans, 9 members of the transglutaminase (TG) family have been identified, of which eight (factor XIII (FXIII) A and TG1-TG7) catalyze posttranslational protein-modifying reactions, and one (protein 4.2) does not. The TG enzymatic activities considered for human disease include deamidation of glutamine (Gln) residues, amine incorporation into Gln residues, and protein crosslinking. The enzymatic activity of TG2 is involved in the exacerbation of celiac disease. TG2 has been identified as the principal autoantigen recognized by disease-specific autoantibodies in the serum of patientswith active celiac disease. And TGS is involved in at least one case of hemoglobinopathy, characterized by shortened erythrocyte lifespan. TG2-mediated formation of crosslinked supramolecular membrane proteins and the resultant stiffening of the erythrocyte membrane by these polymers contribute to the extra-rapid clearing of erythrocytes from the circulation and hence, the shortened lifespan of Hb-Koeln erythrocytes, from 120 to 31 days. TG2 might contribute to neurologic diseases by affecting transcription, cellular differentiation, or cell migration and adhesion. TG2 is implicated in Huntington's disease pathogenesis. TG2 is implicated in extracellular collagen crosslinking. TG2 has been reported to enhance cancer cellmotility through induction of epithelial-to-mesenchymal transition, and TG2 enzymatic activity has been reported to be required for the development and survival of cancer stem cells. TG2 is an autoantigen, causing autoantibody production, in celiac disease) [Homo sapiens]; physiological function (in humans, 9 members of the transglutaminase (TG) family have been identified, of which eight (factor XIII (FXIII) A and TG1-TG7) catalyze posttranslational protein-modifying reactions, and one (protein 4.2) does not. The TG enzymatic activities considered for human disease include deamidation of glutamine (Gln) residues, amine incorporation into Gln residues, and protein crosslinking. The noncatalytic structural role of protein 4.2 is clearly important for erythrocyte membrane integrity) [Homo sapiens]
Function: physiological function (TG2 is involved in extracellular collagen crosslinking) [Mus musculus]
Localisation: cytoplasm [Homo sapiens]; extracellular (extracellular matrix) [Homo sapiens, Mus musculus]; intracellular (intracellular TG1 activity is unlikely to contribute extracellularly to extracellular matrix crosslinking) [Homo sapiens]; membrane [Homo sapiens]

Enzyme: EC 2.3.2.13: protein-glutamine gamma-glutamyltransferase.
Deweid 2019, Protein: tgl (P40746) [Bacillus subtilis, Bacillus subtilis 168]; KALB_7456 (W5WHY8) [Kutzneria albida, Kutzneria albida DSM 43870]; P81453 [Streptomyces mobaraensis]
Deweid 2019, Names used: KALB [Kutzneria albida]; KALB_7456 [Kutzneria albida]; microbial transglutaminase [Streptomyces mobaraensis, Kutzneria albida, Bacillus subtilis]; TGL [Bacillus subtilis]
Takada 2017, Protein: A0A0S3Q161
Takada 2017, Names used: OlTGT (orthologue of human tissue-type transglutaminase)
Mu 2018, Protein: P81453
Mu 2018, Names used: microbial transglutaminase; MTG
Tokai 2020, Protein: Q8GR90 [Streptomyces cinnamoneus, Streptomyces cinnamoneus NBRC 13864]; P81453 [Streptomyces mobaraensis, Streptomyces mobaraensis NBRC 13819]
Tokai 2020, Names used: SCTG [Streptomyces cinnamoneus]; SMTG [Streptomyces mobaraensis]; transglutaminase [Streptomyces mobaraensis, Streptomyces cinnamoneus]
Liu 2016, Protein: P81453 [Streptomyces hygroscopicus, Streptomyces hygroscopicus WSH03-13]
Liu 2016, Names used: TGase [Streptomyces hygroscopicus]; transglutaminase [Streptomyces hygroscopicus]
Javitt 2017, Protein: P81453
Javitt 2017, Names used: microbial transglutaminase; MTG; TGase; transglutaminase
Schulze-Krebs 2016, Protein: Tgm2 (P21981), Tgm6 (Q8BM11) [Mus musculus, Mus musculus C57BL/6J]; Tgm6 (F1M4T7) [Rattus norvegicus, Rattus norvegicus Sprague-Dawley]
Schulze-Krebs 2016, Names used: mammalian transglutaminase [Mus musculus, Rattus norvegicus]; TG2 [Mus musculus]; TG6 [Mus musculus, Rattus norvegicus]; transglutaminase [Mus musculus, Rattus norvegicus]
Wodtke 2016, Protein: Tgm2 (H0VXN6)
Wodtke 2016, Names used: gpTGase 2; TGase 2; transglutaminase 2
Pina Dore 2018, Protein: TGM2 (P21980)
Pina Dore 2018, Names used: t-TG; tissue transglutaminase; tissue-TG
Lorand 2019, Protein: TGM5 (O43548), TGM6 (O95932), EPB42 (P16452), TGM2 (P21980), TGM1 (P22735), TGM4 (P49221), TGM3 (Q08188), TGM7 (Q96PF1) [Homo sapiens]; Tgm2 (P21981), Tgm1 (Q9JLF6) [Mus musculus]